Curated chemical-gene interactions, Comparative Toxicogenomics Database
Organism: Bos taurus

The compound results in increased activity of protein:
- PLA2G4A (PMID 16291515)

Interactions in context:
- [3-O-caffeoyl-1-methylquinic acid results in increased expression of FTH1 mRNA] which results in decreased susceptibility to the compound (PMID 14732289)
- [3-O-caffeoyl-1-methylquinic acid results in increased expression of HMOX1 mRNA] which results in decreased susceptibility to the compound (PMID 14732289)
- Dactinomycin inhibits the reaction [[3-O-caffeoyl-1-methylquinic acid results in increased expression of HMOX1 mRNA] which results in decreased susceptibility to the compound] (PMID 14732289)
- 1,2-bis(2-aminophenoxy)ethane N,N,N',N'-tetraacetic acid acetoxymethyl ester inhibits the reaction [the compound results in increased activity of PLA2G4A protein] (PMID 16291515)
- arachidonyltrifluoromethane inhibits the reaction [the compound results in increased activity of PLA2G4A protein] (PMID 16291515)
- calphostin C inhibits the reaction [the compound results in increased activity of PLA2G4A protein] (PMID 16291515)
- Go 6976 inhibits the reaction [the compound results in increased activity of PLA2G4A protein] (PMID 16291515)
- Pertussis Toxin inhibits the reaction [the compound results in increased activity of PLA2G4A protein] (PMID 16291515)
- Vitamin E inhibits the reaction [the compound results in increased activity of PLA2G4A protein] (PMID 16291515)

Compound: tert-Butylhydroperoxide (MeSH D020122)
